Glycolysis in Equus grevyi (Grevy's zebra)

Class: Carbohydrate degradation

Sub-pathway: D-glyceraldehyde 3-phosphate and glycerone phosphate from D-glucose
Step 1 of 4: Hexokinase-2, gene HK2, UniProt A2PYL8, EC 2.7.1.1
  a D-hexose + ATP => a D-hexose 6-phosphate + ADP + H(+) [RHEA:22740]
  D-fructose + ATP => D-fructose 6-phosphate + ADP + H(+) [RHEA:16125]
  D-glucose + ATP => D-glucose 6-phosphate + ADP + H(+) [RHEA:17825]
  Regulation: Hexokinase activity is specifically inhibited by 2,6-disubstituted glucosamines.
  Location: Mitochondrion outer membrane; Peripheral membrane protein. Cytoplasm, cytosol
  Evidence for the pathway: by similarity
